# PTPRS (protein tyrosine phosphatase receptor type S)

Organism: Homo sapiens
Source: DEPOD

Protein substrates and sites (4):
- EGFR (epidermal growth factor receptor): (in vivo); PMID 10435588, 15522239
- NTRK1 (neurotrophic receptor tyrosine kinase 1): (in vivo); PMID 17967490
- NTRK2 (neurotrophic receptor tyrosine kinase 2): (in vivo); PMID 17967490
- NTRK3 (neurotrophic receptor tyrosine kinase 3): (in vivo); PMID 17967490
